One subsystem of OptFlux repository model iTZ479, a genome-scale metabolic model of Thermotoga maritima MSB8: 13 reactions and 13 genes.

1. enolase, EC 4.2.1.11
   D-Glycerate 2-phosphate <=> H2O + Phosphoenolpyruvate  (cytoplasm)
   Genes: TM_0877

2. pyruvate kinase, EC 2.7.1.40
   ADP + H+ + Phosphoenolpyruvate => ATP + Pyruvate  (cytoplasm)
   Genes: TM_0208

3. Pyruvate,phosphate dikinase., EC 2.7.9.1
   ATP + Phosphate + Pyruvate => AMP + H+ + Phosphoenolpyruvate + Diphosphate  (cytoplasm)
   Genes: TM_0272

4. hexokinase (D-glucose:ATP), EC 2.7.1.1, 2.7.1.2
   ATP + D-Glucose => ADP + D-Glucose 6-phosphate + H+  (cytoplasm)
   Genes: TM_1469

5. glucose-6-phosphate isomerase, EC 5.3.1.9
   D-Glucose 6-phosphate <=> D-Fructose 6-phosphate  (cytoplasm)
   Genes: TM_1385

6. phosphofructokinase, EC 2.7.1.11
   ATP + D-Fructose 6-phosphate => ADP + D-Fructose 1,6-bisphosphate + H+  (cytoplasm)
   Genes: TM_0209

7. fructose-bisphosphate aldolase, EC 4.1.2.13
   D-Fructose 1,6-bisphosphate <=> Dihydroxyacetone phosphate + Glyceraldehyde 3-phosphate  (cytoplasm)
   Genes: TM_0273

8. triose-phosphate isomerase, EC 5.3.1.1
   Dihydroxyacetone phosphate <=> Glyceraldehyde 3-phosphate  (cytoplasm)
   Genes: TM_0689

9. glyceraldehyde-3-phosphate dehydrogenase, EC 1.2.1.12, 1.2.1.59
   Glyceraldehyde 3-phosphate + NAD+ + Phosphate <=> 3-Phospho-D-glyceroyl phosphate + H+ + NADH  (cytoplasm)
   Genes: TM_0688

10. phosphoglycerate kinase, EC 2.7.2.3
   3-Phospho-D-glycerate + ATP <=> 3-Phospho-D-glyceroyl phosphate + ADP  (cytoplasm)
   Genes: TM_0689

11. fructose-bisphosphatase, EC 3.1.3.11
   D-Fructose 1,6-bisphosphate + H2O => D-Fructose 6-phosphate + Phosphate  (cytoplasm)
   Genes: TM_1415

12. phosphofructokinase (ppi-dependent, EC 2.7.1.90
   D-Fructose 6-phosphate + Diphosphate => D-Fructose 1,6-bisphosphate + H+ + Phosphate  (cytoplasm)
   Genes: TM_0289

13. phosphoglycerate mutase, EC 5.4.2.1, 5.4.2.11, 5.4.2.12
   D-Glycerate 2-phosphate <=> 3-Phospho-D-glycerate  (cytoplasm)
   Genes: TM_1774 or TM_1374

Subsystem: Glycolysis/Gluconeogenesis